Organism: Klebsiella pneumoniae subsp. pneumoniae (strain ATCC 700721 / MGH 78578)

Sub-pathway: (R)-pantoate from 3-methyl-2-oxobutanoate
Step 1 of 2: 3-methyl-2-oxobutanoate hydroxymethyltransferase, gene panB (KPN78578_01400), UniProt A6T4T0, EC 2.1.2.11
  (6R)-5,10-methylene-5,6,7,8-tetrahydrofolate + 3-methyl-2-oxobutanoate + H2O = 2-dehydropantoate + (6S)-5,6,7,8-tetrahydrofolate [RHEA:11824]
  Cofactors: Mg(2+)
  Location: Cytoplasm
  Function: Catalyzes the reversible reaction in which hydroxymethyl group from 5,10-methylenetetrahydrofolate is transferred onto alpha-ketoisovalerate to form ketopantoate.
  Evidence for the pathway: by sequence model

Sub-pathway: (R)-pantothenate from (R)-pantoate and beta-alanine
Step 1 of 1: Pantothenate synthetase, gene panC (KPN78578_01390), UniProt A6T4S9, EC 6.3.2.1
  (R)-pantoate + beta-alanine + ATP = (R)-pantothenate + AMP + diphosphate + H(+) [RHEA:10912]
  Location: Cytoplasm
  Function: Catalyzes the condensation of pantoate with beta-alanine in an ATP-dependent reaction via a pantoyl-adenylate intermediate.
  Evidence for the pathway: by sequence model

Pathway: (R)-pantothenate biosynthesis (cofactor biosynthesis) in Klebsiella pneumoniae subsp. pneumoniae (strain ATCC 700721 / MGH 78578).
